MNXR118531: reaction in the MetaNetX namespace

Reaction: beta-D-galactofuranose = D-allopyranose
Mass and charge balanced.
Compounds:
- beta-D-galactofuranose (MNXM148101; chebi:59497), C6H12O6, charge 0, SMILES OC[C@@H](O)[C@@H]1O[C@@H](O)[C@H](O)[C@H]1O
- D-allopyranose (MNXM732105; chebi:4093), C6H12O6, charge 0, SMILES OC[C@H]1OC(O)[C@H](O)[C@H](O)[C@@H]1O

The same reaction in each source database:
- MetaCyc RXN-14114: beta-D-galactofuranose = D-allopyranose
- ModelSEED rxn41979: beta-D-galactofuranose = D-Allose
